A drug

Properties
* Formula: C6H5ClHgO
* Exact mass: 329.9735
* Mol weight: 329.15

Efficacy
* Anti-infective (topical)

This drug is Mercufenol chloride (USAN).
KEGG drug D04932

Cross-references
* CAS: 90-03-9
* PubChem: 47206683
* NIKKAJI: J4.313C
